A drug

[Properties]
- Component: Sinomenium stem, Cinnamon bark, (Ginseng | Panax rhizome), Gypsum

[Efficacy]
- Antiasthmatic, Antiedemic

Name of this drug: Mokuboito
KEGG drug D07047

[Classification]
- Therapeutic category of drugs in Japan > 5  Crude drugs and Chinese medicine formulations > 52  Traditional Chinese medicines > 520  Traditional Chinese medicines > 5200  Traditional Chinese medicines
- Risk category of Japanese OTC drugs > Second-class OTC drugs > TCM formulas > Mokuboito
- Traditional Chinese Medicine in Japan > Formulas > Formulas for clearing heat > Formulas for clearing heat
- Traditional Chinese Medicine in Japan > Formulas > Formulas for dampness > Diuretic formulas

[Comment]
- Therapeutic category: 5200
- Product: D07047<JP>

[Cross-references]
- PubChem: 51091389
